A biosynthetic gene cluster
Organism: Streptomyces rishiriensis (NCBI taxon 68264)
Biosynthetic class: saccharide, hybrid/tailoring (glycosyltransferase couM; sugar subcluster couS, couT, couU, couV, couW); other, aminocoumarin
Locus: AF235050.4, positions 2307-40140. Evidence linking the locus to the compound: Knock-out studies; Enzymatic assays; Heterologous expression
Annotation: completeness complete, quality questionable.

Genes, in cluster order
- couE (AAR11885.1): regulatory protein CouE. role: regulation; domains LmbU
- couG (AAG29778.1): regulatory protein CouG. role: regulation
- couY (AAG29779.1): mbtH-like protein. role: scaffold biosynthesis
- couH (AAG29780.1): peptide synthetase-like protein. role: scaffold biosynthesis; domain order AMP-binding - PCP
- couI (AAG29781.1): cytochrome P450. role: scaffold biosynthesis; domains novI, p450
- couJ (AAG29782.1): b-ketotyrosyl-reductase. role: scaffold biosynthesis; domain order PKS_KR
- couK (AAG29783.1): b-ketotyrosyl-reductase. role: scaffold biosynthesis; domains novK
- couL (AAG29784.2): amide synthetase. role: scaffold biosynthesis (shown by activity assay); domain order AMP-binding
- couM (AAG29785.1): glycosyltransferase. role: scaffold biosynthesis (shown by activity assay); domains MGT
- couN1 (AAG29786.1): acyl carrier protein. role: scaffold biosynthesis (shown by activity assay); domain order PP-binding
- couN2 (AAG29787.2): acyltransferase. role: scaffold biosynthesis; domains ksIII
- couN3 (AAG29788.2): acyl-CoA dehydrogenase. role: scaffold biosynthesis (shown by knock-out); domains Acyl-CoA_dh_N, Acyl-CoA_dh_M, Acyl-CoA_dh_1
- couN4 (AAG29789.1): acyl-CoA synthetase. role: scaffold biosynthesis (shown by knock-out; activity assay); domain order AMP-binding
- couN5 (AAG29790.1): acyl carrier protein. role: scaffold biosynthesis (shown by activity assay); domain order PP-binding
- couN6 (AAG29791.2): methyltransferase. role: tailoring
- couN7 (AAG29792.1): acyltransferase. role: scaffold biosynthesis (shown by activity assay); domains PF00561, Abhydrolase_6
- couO (AAG29793.1): methyltransferase. role: tailoring (shown by knock-out; activity assay)
- couP (AAG29794.1): O-methyltransferase. role: tailoring (shown by knock-out; activity assay)
- couR1 (AAG29795.1): tryptophan synthase b-subunit-like\nPLP-dependent enzyme. role: scaffold biosynthesis (shown by knock-out)
- couR2a (AEO99210.1): decarboxylase subunit. role: scaffold biosynthesis (shown by knock-out)
- couR2b (AEO99211.1): decarboxylase subunit. role: scaffold biosynthesis (shown by knock-out); domains TPP_enzyme_C
- couR3 (AAG29797.1): threonine kinase. role: scaffold biosynthesis (shown by knock-out)
- couR4 (AAG29798.1): FMN-dependent dehydrogenases. role: scaffold biosynthesis (shown by knock-out)
- couR5 (AAG29799.1): putative resistance protein, transporter. role: resistance/immunity
- couR6 (AAG29800.2): regulatory protein. role: regulation
- couS (AAG29801.1): dTDP-4-keto-6-deoxyhexose reductase. role: scaffold biosynthesis; domain order NAD_binding_4
- couT (AAG29802.1): dTDP-glucose 4,6-dehydratase. role: scaffold biosynthesis; domain order NAD_binding_4
- couU (AAG29803.1): C-methyltransferase. role: scaffold biosynthesis
- couV (AAG29804.1): dTDP-glucose synthase. role: scaffold biosynthesis; domains SpcDK_cou, NTP_transf_3
- couW (AAG29805.1): dTDP-4-keto-6-deoxyglucose 3,5-epimerase. role: scaffold biosynthesis; domains dTDP_sugar_isom
- gyrB-Rc (AAO47225.2): resistant DNA gyrase subunit B. role: resistance/immunity (shown by activity assay)
- parYR (AAO47226.2): resistant type II topoisomerase subunit B. role: resistance/immunity (shown by activity assay)

References: PMID 14285468, PMID 14285469, PMID 5396481, PMID 12368465, PMID 11036020, PMID 15554710, PMID 14993313, PMID 15123279, PMID 14622269, PMID 12604514, PMID 12436260, PMID 16834331, PMID 16274243, PMID 15723521, PMID 18288655, PMID 17584615, PMID 17580964, PMID 23652970, PMID 21953874

This cluster makes coumermycin A1 (MIBiG BGC0000833).

Compounds
- coumermycin A1: C55H59N5O20, 1109.3753 Da; SMILES CC1=CC=C(N1)C(=O)O[C@H]2[C@H]([C@@H](OC([C@@H]2OC)(C)C)OC3=C(C4=C(C=C3)C(=C(C(=O)O4)NC(=O)C5=CNC(=C5C)C(=O)NC6=C(C7=C(C(=C(C=C7)O[C@H]8[C@@H]([C@@H]([C@H](C(O8)(C)C)OC)OC(=O)C9=CC=C(N9)C)O)C)OC6=O)O)O)C)O; bioactivity: antibacterial; database ids pubchem:54675768, pubchem:54720057